Ortholog: toxic protein SymE
KEGG ortholog K19048
Symbol: symE

## Functional classification
- KEGG Orthology (KO) > Brite Hierarchies > Protein families: signaling and cellular processes > Prokaryotic defense system
- Prokaryotic defense system > Toxin-antitoxin system (TA system) > Type I TA system > SymE-SymR

## Genes in model organisms
- Escherichia coli K-12 MG1655: symE

## References
- Kawano M et al. An antisense RNA controls synthesis of an SOS-induced toxin evolved from an antitoxin. Mol Microbiol 64:738-54 (2007) doi:10.1111/j.1365-2958.2007.05688.x
